Main pathways of reproductive candidate genes for follicular growth and ovulation in Tibetan sheep
Multiomics Analyses Provide New Insight into Genetic Variation of Reproductive Adaptability in Tibetan Sheep. Buying Han, et al. Mol Biol Evol. 2024 Mar;41(3). PMC10980521, F7

The main pathways of reproductive candidate genes for follicular growth and ovulation in Tibetan sheep. Upregulated and downregulated reproductive candidate genes during follicle growth and ovulation are highlighted in red and blue, respectively

Candidate Homo sapiens genes, from OCR of the figure and alias matching: BMP4, RGMB, PAPPA, IGFBP2, IGF1, BMPR2, BMPR1B, IGF1R, LHCGR, SMAD4, SMAD1, SMAD5, GNAS, CYP11A1, STAR
